Pathway figure: Putative GlcNAc catabolism components in A
Paper: Transcription factor RonA-driven GlcNAc catabolism is essential for growth, cell wall integrity, and pathogenicity in Aspergillus fumigatus. Xiufang Gong, et al. Microbiol Spectr. 2025 Nov;13(11). PMC12584764, F1

Caption: Putative GlcNAc catabolism components in A. fumigatus. (A) Blasted with C. albicans, schematic representation of the GlcNAc catabolic pathway in A. fumigatus, DacA and NagA are catalytic enzymes regulated by RonA. (B) Genomic organization of the predicted dacA, nagA, and ronA and the adjacent genes in A. fumigatus A1163. AFUB_083470 encodes a GMC family oxidoreductase, AFUB_083480 encodes a betaine aldehyde dehydrogenase (badA), and AFUB_083500 encodes a beta-N-acetylglucosaminidase. (C) qRT-PCR analysis showing transcript expression of the GlcNAc catabolic pathway upon GlcNAc induction. Data represent means ± standard deviations (SD) (n = 9) from independent experimental replicates. Asterisks denote statistically significant differences (***P < 0.0001)
